Pathway: pyridoxal 5'-phosphate salvage
Organism: Acinetobacter baumannii (strain ATCC 17978 / DSM 105126 / CIP 53.77 / LMG 1025 / NCDC KC755 / 5377)

Class: Cofactor metabolism

Sub-pathway: pyridoxal 5'-phosphate from pyridoxamine 5'-phosphate
Step 1 of 1: Pyridoxine/pyridoxamine 5'-phosphate oxidase, gene pdxH (A1S_3319), UniProt A3M9W4, EC 1.4.3.5
  pyridoxamine 5'-phosphate + O2 + H2O = pyridoxal 5'-phosphate + H2O2 + NH4(+) [RHEA:15817]
  pyridoxine 5'-phosphate + O2 = pyridoxal 5'-phosphate + H2O2 [RHEA:15149]
  Cofactors: FMN
  Evidence for the pathway: by sequence model

Sub-pathway: pyridoxal 5'-phosphate from pyridoxine 5'-phosphate
Step 1 of 1: Pyridoxine/pyridoxamine 5'-phosphate oxidase, gene pdxH (A1S_3319), UniProt A3M9W4, EC 1.4.3.5
  pyridoxamine 5'-phosphate + O2 + H2O = pyridoxal 5'-phosphate + H2O2 + NH4(+) [RHEA:15817]
  pyridoxine 5'-phosphate + O2 = pyridoxal 5'-phosphate + H2O2 [RHEA:15149]
  Cofactors: FMN
  Function: Catalyzes the oxidation of either pyridoxine 5'-phosphate (PNP) or pyridoxamine 5'-phosphate (PMP) into pyridoxal 5'-phosphate (PLP).
  Evidence for the pathway: by sequence model
